3-dehydroquinate synthase (gene AROB, UniProt A6LEZ7, HMDBP12916); also called DHQS

Organism: Parabacteroides distasonis ATCC 8503
EC: 4.2.3.4
Specific function: Catalyzes the conversion of 3-deoxy-D-arabino-heptulosonate 7-phosphate (DAHP) to dehydroquinate (DHQ).
Domains: DHQ_synthase (PF01761)

Associated metabolites
D-Erythrose

Pathways
Biosynthesis of amino acids (map01230); Biosynthesis of secondary metabolites (map01110); chorismate biosynthesis; Phenylalanine, tyrosine and tryptophan biosynthesis (map00400)

Gene Ontology
Biological process: cellular amino acid biosynthetic process; aromatic amino acid family biosynthetic process; chorismate biosynthetic process
Cellular component: cytoplasm
Molecular function: nucleotide binding; metal ion binding; 3-dehydroquinate synthase activity

References
PMID 17579514